KIF5B transports BNIP-2 to regulate p38 mitogen-activated protein kinase activation and myoblast differentiation.
Source: Biofactoid, through Pathway Commons. Organism: Homo sapiens.
Pathway Commons derived these pairs by rule from the database's reactions. Any PMIDs belong to those reactions, and may not test the pair.

Relations between its molecules:
- BNIP2 interacts with KIF5B.

Genes (2): BNIP2, KIF5B